Glycolysis and oxidative phosphorylation in the retina
Diabetic Retinopathy: The Role of Mitochondria in the Neural Retina and Microvascular Disease. David J. Miller, et al. Antioxidants (Basel). 2020 Oct;9(10):905. PMC7598160, F3

Glycolysis and oxidative phosphorylation in the retina. The retina relies on glycolysis and mitochondrial oxidative phosphorylation (Oxphos) as sources of ATP. Glucose uptake into retinal cells occurs via insulin-dependent glucose transporter 4 (GLUT4) and insulin-independent glucose transporter 1 (GLUT1). Fatty acid (FA) uptake is not hormonally regulated, but rather potentially driven by circulating availability (FAcirc) [,]. In the retina, FA uptake is regulated by a lipid sensor, the free fatty acid lipid receptor 1 (Ffar1), and mediated by the very low density lipoprotein receptor (VLDLR). In retinal cells, glucose follows multiple metabolic pathways, including glycolysis and the polyol pathway, the latter of which leads to the production of sorbitol and ultimately fructose. Pyruvate is either converted to lactate or transported into mitochondria where it is converted by pyruvate dehydrogenase (PDH) to acetyl coenzyme A (AcCoA), which enters the tricarboxylic acid (TCA) cycle. PDH is inhibited by pyruvate dehydrogenase kinases that are activated by excessive acetyl-CoA and nicotinamide adenine dinucleotide (NADH). For simplicity, other glucose metabolic pathways are not shown. FAs, which are released from triglycerides and imported into retinal cells via the VLDLR, are converted to fatty acyl-CoA, shuttled into the mitochondria via carnitine palmitoyltransferases 1 and 2 (CPT1 and 2), and oxidized via FA β-oxidation. FA β-oxidation yields NADH, flavin adenine dinucleotide (FAHD2), and AcCoA, which are further oxidized by the electron transport chain (ETC) complexes in the process of Oxphos with ATP synthesis. FA β-oxidation is inhibited by malonyl-CoA (an intermediate of FA synthesis), FADH2/FAD+ ratios, and NADH/NAD+ ratios. Malonyl-CoA is degraded by malonyl-CoA decarboxylase (MCD), thus decreasing its inhibitory effect on CPT1. Although described in other organs, these regulatory steps are yet to be identified in the retina. Mitochondrial Oxphos provides the bulk of retinal ATP. As electrons transfer NADH and FADH2 to molecular oxygen by ETC complexes, an electrochemical gradient is built across the mitochondrial inner membrane (IM). This gradient is used by the complex V to produce ATP. Mitochondria-generated ATP is transferred to the cytosol by the creatine kinase (CK) shuttle to sustain the normal functions of the retinal cells. The inset included here is an electron micrograph of a mouse rod photoreceptor and shows the inner segment mitochondria. For simplicity, the nicotinamide nucleotide transhydrogenase, a mitochondrial inner membrane enzyme that reduces nicotinamide adenine dinucleotide phosphate (NADPH+) by oxidizing NADH and using the mitochondrial proton-motive force, is not shown in this figure. The oxidized NAD+ and NADP+ are shown in red.

Text mining of the figure suggests these Homo sapiens genes: FFAR1, VLDLR, ACY1, CPT2
